EC 3.1.2.30: (3S)-malyl-CoA thioesterase

Reaction catalysed:
- (S)-malyl-CoA + H2O = (S)-malate + CoA + H(+)
Comments:
- The enzyme has no activity with (2R,3S)-2-methylmalyl-CoA (cf. EC 4.1.3.24) or other CoA esters.
- Formerly EC 3.1.2.n2.
Class: Hydrolases (EC 3.-.-.-) > Acting on ester bonds (EC 3.1.-.-) > Thiolester hydrolases (EC 3.1.2.-)
Rhea reactions: (S)-malyl-CoA + H2O = (S)-malate + CoA + H(+) (RHEA:38291)
Cofactors recorded on its proteins: Mg(2+) (8), Mn(2+) (1), Co(2+) (1), Ca(2+) (1)

Swiss-Prot proteins (8 in 8 organisms):
- Cereibacter sphaeroides (strain ATCC 17023 / DSM 158 / JCM 6121 / CCUG 31486 / LMG 2827 / NBRC 12203 / NCIMB 8253 / ATH 2.4.1.) (Rhodobacter sphaeroides): mcl2 (D3JV05)
- Cereibacter sphaeroides (strain ATCC 17025 / ATH 2.4.3) (Rhodobacter sphaeroides): mcl2 (A4WNM9)
- Cereibacter sphaeroides (strain ATCC 17029 / ATH 2.4.9) (Rhodobacter sphaeroides): mcl2 (A3PN16)
- Cereibacter sphaeroides (strain KD131 / KCTC 12085) (Rhodobacter sphaeroides): mcl2 (B9KNB6)
- Haloarcula marismortui (strain ATCC 43049 / DSM 3752 / JCM 8966 / VKM B-1809) (Halobacterium marismortui): aceB (Q5V0X0)
- Homo sapiens (Human): CLYBL (Q8N0X4)
- Mus musculus (Mouse): Clybl (Q8R4N0)
- Rattus norvegicus (Rat): Clybl (Q5I0K3)
